MNXR176528: [Co(II) trimethylamine-specific corrinoid protein] reductase

Reaction: a reduced two electron carrier (MNXM36) + ATP (MNXM3) + Co2-MttC-Proteins (MNXM731333) = ADP (MNXM40333) + a [Co(I) trimethylamine-specific corrinoid protein] (MNXM8887) + Acceptor (MNXM8975) + phosphate (MNXM9)
Not balanced or not checked.

The same reaction in each source database:
- ModelSEED rxn23247 ([Co(II) trimethylamine-specific corrinoid protein] reductase; RXN-12917.c): ATP + Co2-MttC-Proteins + Donor-H2 = ADP + Phosphate + Acceptor + MttC-Proteins
